EC 2.3.1.91: sinapoylglucose--choline O-sinapoyltransferase

Other names: sinapine synthase
Class: Transferases (EC 2.-.-.-) > Acyltransferases (EC 2.3.-.-) > Transferring groups other than amino-acyl groups (EC 2.3.1.-)
Reaction catalysed:
- 1-O-(trans-sinapoyl)-beta-D-glucose + choline = O-sinapoylcholine + D-glucose
Rhea reactions: 1-O-(trans-sinapoyl)-beta-D-glucose + choline = O-sinapoylcholine + D-glucose (RHEA:12024)

Swiss-Prot proteins (1 in 1 organisms):
- Arabidopsis thaliana (Mouse-ear cress): SCPL19 (Q8VZU3)
